XPA-RPA (xeroderma pigmentosum protein A-replication protein A)
Signalling relations curated in SPIKE. Organism: Homo sapiens.

- Complex with members: XPA, RPA
- Upstream: ICL activates (+) XPA-RPA by physical interaction, acting on XPA [Zhao 2009, PMID 19468048]
- Interacts with: HMGB1 (IP) [PMID 19446504]; MutS-beta complex [PMID 19468048]